Relations of Homo sapiens TMEM267 in Comparative Toxicogenomics Database, through Pathway Commons
This database curates links between chemicals and genes. Its gene-to-gene pairs are inferred by rule, often only because both genes are linked to the same chemical, so the cited papers may not show a direct effect.

TMEM267 has its expression controlled by NOG [PMID 27188386].
TMEM267 is affected by (-)-epigallocatechin 3-gallate [PMID 22079256]; Aflatoxin B2 alpha [PMID 30157460]; Arsenic Trioxide [PMID 24356939]; N(alpha)-methyl-L-tryptophan [PMID 31054353]; Vincristine [PMID 23649840]; acrylamide [PMID 32763439]; aflatoxin B1 [PMID 30157460]; all-trans-retinoic acid [PMID 33167477]; benzo[a]pyrene [PMID 24356939]; benzo[a]pyrene diol epoxide I [PMID 20018196]; cobalt dichloride [PMID 19376846]; crocidolite asbestos [PMID 29523930]; cyclophosphamide [PMID 24356939]; cyclosporin A [PMID 20106945, 25562108, 27989131]; dorsomorphin [PMID 27188386]; entinostat [PMID 27188386]; formaldehyde [PMID 23649840]; hexachlorocyclohexane [PMID 24356939]; irinotecan [PMID 18927307]; methylmercury chloride [PMID 28001369]; paracetamol [PMID 21420995]; perfluorononanoic acid [PMID 32588087]; potassium chromate [PMID 22079256]; sunitinib [PMID 31533062]; valproic acid [PMID 23179753, 24383497, 24935251, 25979313, 26272509, 27188386 and 1 more].
TMEM267 is affected by zoledronic acid [PMID 24714768].